Pathway figure: Biosynthesis of C55-P and cell wall peptidoglycan in E
Paper: Proposed Carrier Lipid-binding Site of Undecaprenyl Pyrophosphate Phosphatase from Escherichia coli. Hsin-Yang Chang, et al. J Biol Chem. 2014 Jul 4;289(27):18719-18735. PMC4081917, F1
Automatic matches of the figure's words to Homo sapiens gene names (unchecked): MMD, UPP1, CFLAR

Caption: Biosynthesis of C55-P and cell wall peptidoglycan in E. coli. UppS synthesizes C55-PP, which is dephosphorylated to monophosphate C55-P by the phosphatase BacA/UppP. Subsequently, the sugars-pentapeptide are transferred to C55-P by the enzymes MraY and MurG producing lipid I and lipid II, respectively. Lipid II is then translocated to the periplasm via flippase (FtsW) for peptidoglycan assembly by the penicillin-binding proteins (PBPs). Finally, the peptidoglycan is transferred to the peptidoglycan chain, and the C55-P is flipped back to the cytoplasm to repeat the cycle after being dephosphorylated by enzymes YbjG, PgpB, or YeiU. The blue question mark denotes that it is currently unknown how the dephosphorylated periplasmic C55-P molecules return to the cytoplasm in the recycling pathway. The red question mark denotes that the function of BacA/UppP in the cytosolic compartment or periplasmic space is still unclear. Cell wall active antibiotics are as follows. Bacitracin forms a metal-dependent complex with C55-PP and inhibits its dephosphorylation. Tunicamycin inhibits the transfer of peptidoglycan precursor (phospho-MurNAc-pentapeptide) to the C55-PP. Vancomycin inhibits cell wall synthesis by binding to the two d-Ala residues on the end of the pentapeptide chains. Penicillin and moenomycin A (MmA) inhibit the penicillin-binding proteins.
